Regulon: FruR regulon
Species: Streptococcus agalactiae 2603V/R
Database: RegPrecise 3
Biological process: Fructose utilization
Effector: Fructose-6-phosphate
Regulator family: DeoR
Regulator locus tag: SAG1348
Regulog: FruR - Streptococcaceae
Regulator type: Transcription factor
Regulation mode: repressor
Size: 3 genes in 1 operons
Method: comparative genomics reconstruction; positions are relative to the first gene's start codon

Regulated operons:
- fruR-fruB-fruA. Sites: TGATAGTTTTTGGAAGAAAA at -85 (score 5); TGGAAGAAAATGCTTGACAT at -75 (score 5.8). Genes: fruR (SAG1348): Fructose utilization transcriptional regulator FruR, DeoR family; fruB (SAG1347): 1-phosphofructokinase (EC 2.7.1.56); fruA (SAG1346): Fructose-specific PTS, EIIABC component (EC 2.7.1.69).
